Canonical Hedgehog Pathway and Noncanonical GLI Transcription Factor Activation in Cancer
Canonical Hedgehog Pathway and Noncanonical GLI Transcription Factor Activation in Cancer. Chamey Suchors, et al. Cells. 2022 Aug;11(16):2523. PMC9406872, F2

A simplified schematic of regulators of noncanonical GLI activation. Positive (green) and negative (red) regulators of the GLI1 and GLI2 independent of the canonical Hh pathway are shown. Crosstalk between each of these modulators and GLI1/2 bypasses the canonical Hh ligand to PTCH to SMO cascade. Abbreviations: MAPK, mitogen-activated protein kinase; SRF-MKL1, serum response factor-megakaryoblastic leukemia 1; PI3K, phosphoinositide-3-kinase; PTEN, phosphatase and tensin homolog; EWS-FLI, Ewing Sarcoma-Friend Leukemia Integration 1; TNF-α, Tumor necrosis factor α; mTOR, mammalian target of rapamycin; S6K1, S6 kinase beta-1; aPKC-ι/λ, atypical protein kinase C ι/λ; JMJD1A, Jumonji domain-containing histone demethylase 1A; PKA, protein kinase A. Created with BioRender.com.

Candidate Homo sapiens genes, from OCR of the figure and alias matching: PTEN, GLI1, PTCH1, HHIP, MTOR, GLI2
Candidate Mus musculus genes, from OCR of the figure and alias matching: Pten, Gli1, Ptch1, Hhip, Mtor, Gli2
